Citraconic Anhydrides
Bos taurus, Comparative Toxicogenomics Database, MeSH D002949

Interactions in context:
- Citraconic Anhydrides inhibits the reaction [3,4-dihydroxyphenylacetaldehyde binds to and affects the metabolism of ALB protein] (PMID 19537779)
